# Adenylosuccinate Lyase Deficiency (SMP0000167, PW000076)

Organism: Homo sapiens
Category: Metabolite Pathway / Disease

## Summary
Adenylosuccinate Lyase Deficiency. (Adenylosuccinase Deficiency ; Adenylosuccinate monophosphate lyase deficiency) is a rare autosomal recessive disease caused by a mutation in the ADSL gene which codes for adenylosuccinate lyase. A deficiency in this enzyme results in accumulation of succinyladenosine in plasma, spinal fluid, and urine. Symptoms, which present at birth, include hyptonia, seizures, mental retardation, and encephalopathy. Treatment includes allopurinol.

## Steps
1. Adenosine monophosphate + Adenosine triphosphate => 2 Adenosine diphosphate; catalysed by Adenylate kinase isoenzyme 1 (AK1); in Cytoplasm
2. Adenosine triphosphate + Guanosine diphosphate <=> Adenosine diphosphate + Guanosine triphosphate; catalysed by Nucleoside diphosphate kinase 6 (NME6); EC 2.7.4.6; in Cytoplasm
3. Guanosine triphosphate + Water => Guanosine diphosphate + Phosphate; catalysed by Ectonucleoside triphosphate diphosphohydrolase 8 (ENTPD8); EC 3.6.1.5; in Cell Membrane
4. Water + Diguanosine tetraphosphate => Guanosine monophosphate + Guanosine triphosphate; catalysed by Bis(5'-nucleosyl)-tetraphosphatase [asymmetrical] (NUDT2); EC 3.6.1.17; in Cytoplasm
5. Guanosine monophosphate + Adenosine triphosphate <=> Adenosine diphosphate + Guanosine diphosphate; catalysed by Guanylate kinase (GUK1); EC 2.7.4.8; in Cytoplasm
6. Guanosine monophosphate + Pyrophosphate <=> Phosphoribosyl pyrophosphate + Guanine; catalysed by Hypoxanthine-guanine phosphoribosyltransferase (HPRT1), Adenine phosphoribosyltransferase (APRT); EC 2.4.2.7; in Cytoplasm
7. Water + Guanine => Ammonia + Xanthine; catalysed by Guanine deaminase (GDA); EC 3.5.4.3; in Cytoplasm
8. Xanthine + Water + NAD => NADH + Uric acid; catalysed by Xanthine dehydrogenase/oxidase (XDH); in Peroxisome
9. Guanosine monophosphate + Water => Guanosine + Phosphoric acid; catalysed by Cytosolic purine 5'-nucleotidase (NT5C2); EC 3.1.3.5; in Cytoplasm
10. Guanosine + Phosphate <=> Ribose 1-phosphate + Guanine; catalysed by Purine nucleoside phosphorylase (PNP); EC 2.4.2.1; in Cytoplasm
11. Adenosine triphosphate + Water => Adenosine diphosphate + Phosphoric acid; catalysed by ATPase family AAA domain-containing protein 1 (ATAD1); EC 3.6.1.3; in Peroxisome
12. Water + Guanosine diphosphate => Phosphate + Guanosine monophosphate; catalysed by Ectonucleoside triphosphate diphosphohydrolase 5 (ENTPD5); in Endoplasmic Reticulum Membrane
13. Adenosine triphosphate => cAMP + Pyrophosphate; catalysed by Adenylate cyclase type 2 (ADCY2); EC 4.6.1.1; in Cytoplasm
14. Water + cAMP => Adenosine monophosphate; catalysed by cAMP-specific 3',5'-cyclic phosphodiesterase 4D (PDE4D); EC 3.1.4.53; in Cytoplasm
15. Adenosine monophosphate + Water <=> Inosinic acid + Ammonia; catalysed by AMP deaminase 1 (AMPD1); EC 3.5.4.6; in Cytoplasm
16. L-Aspartic acid + Inosinic acid + Guanosine triphosphate <=> Adenylsuccinic acid + Phosphate + Guanosine diphosphate; catalysed by Adenylosuccinate synthetase isozyme 2 (ADSS2); EC 6.3.4.4; in Cytoplasm
17. Adenylsuccinic acid <=> Fumaric acid + Adenosine monophosphate; catalysed by Adenylosuccinate lyase (ADSL); EC 4.3.2.2; in Cytoplasm
18. Inosinic acid + Water + NAD => NADH + Xanthylic acid; catalysed by Inosine-5'-monophosphate dehydrogenase 1 (IMPDH1); EC 1.1.1.205; in Cytoplasm
19. Xanthylic acid + Pyrophosphate <=> Phosphoribosyl pyrophosphate + Xanthine; catalysed by Hypoxanthine-guanine phosphoribosyltransferase (HPRT1); EC 2.4.2.8; in Cytoplasm
20. Adenosine triphosphate + Ammonia + Xanthylic acid => Adenosine monophosphate + Guanosine monophosphate + Pyrophosphate; catalysed by GMP synthase [glutamine-hydrolyzing] (GMPS); EC 6.3.5.2; in Cytoplasm
21. Water + Xanthylic acid => Xanthosine + Phosphate; catalysed by Cytosolic purine 5'-nucleotidase (NT5C2); EC 3.1.3.5; in Cytoplasm
22. Xanthosine + Phosphate <=> Ribose 1-phosphate + Xanthine; catalysed by Purine nucleoside phosphorylase (PNP); EC 2.4.2.1; in Cytoplasm
23. Inosinic acid + Pyrophosphate <=> Hypoxanthine + Phosphoribosyl pyrophosphate; catalysed by Hypoxanthine-guanine phosphoribosyltransferase (HPRT1); EC 2.4.2.8; in Cytoplasm
24. Hypoxanthine + Oxygen + Water => Xanthine + Hydrogen peroxide; catalysed by Xanthine dehydrogenase/oxidase (XDH); in Peroxisome
25. Inosinic acid + Ammonia + NADP <=> Guanosine monophosphate + NADPH; catalysed by GMP reductase 1 (GMPR); EC 1.7.1.7; in Cytoplasm
26. Inosinic acid + Water => Inosine + Phosphate; catalysed by Cytosolic purine 5'-nucleotidase (NT5C2); EC 3.1.3.5; in Cytoplasm
27. Inosine + Phosphate <=> Ribose 1-phosphate + Hypoxanthine; catalysed by Purine nucleoside phosphorylase (PNP); EC 2.4.2.1; in Cytoplasm
28. Inosinic acid + Water <=> Phosphoribosyl formamidocarboxamide; catalysed by Bifunctional purine biosynthesis protein PURH (ATIC); in Cytoplasm
29. Water + Guanosine triphosphate => Guanosine monophosphate + Pyrophosphate; catalysed by Inosine triphosphate pyrophosphatase (ITPA); EC 3.6.1.19; in Cytoplasm
30. Adenosine diphosphate ribose + Water => Adenosine monophosphate + D-Ribose 5-phosphate; catalysed by ADP-sugar pyrophosphatase (NUDT5); in Cytoplasm
31. Adenosine triphosphate + D-Ribose 5-phosphate <=> Adenosine monophosphate + Phosphoribosyl pyrophosphate; catalysed by Ribose-phosphate pyrophosphokinase 3 (PRPS1L1); EC 2.7.6.1; in Cytoplasm
32. Guanosine triphosphate => Guanosine 2',3'-cyclic phosphate + Pyrophosphate; catalysed by Guanylate cyclase (GUCY1B1, GUCY1A2); EC 4.6.1.2; in Cytoplasm
33. Water + Guanosine 2',3'-cyclic phosphate => Guanosine monophosphate; catalysed by cAMP and cAMP-inhibited cGMP 3',5'-cyclic phosphodiesterase 10A (PDE10A); in Cytoplasm
34. Deoxyadenosine monophosphate + Adenosine triphosphate <=> Adenosine diphosphate + dADP; catalysed by Adenylate kinase isoenzyme 1 (AK1); in Cytoplasm
35. dADP + Phosphate => Deoxyadenosine triphosphate + Water; catalysed by Ectonucleoside triphosphate diphosphohydrolase 5 (ENTPD5); in Endoplasmic Reticulum
36. Adenosine triphosphate + dADP <=> Deoxyadenosine triphosphate + Adenosine diphosphate; catalysed by Nucleoside diphosphate kinase 6 (NME6); EC 2.7.4.6; in Cytoplasm
37. dADP + Thioredoxin (TXN) + Water <=> Adenosine diphosphate + Thioredoxin (TXN); catalysed by Ribonucleoside-diphosphate reductase 1 (RRM1, RRM2); EC 1.17.4.1; in Cytosol
38. Adenosine monophosphate + Pyrophosphate <=> Phosphoribosyl pyrophosphate + Adenine; catalysed by Adenine phosphoribosyltransferase (APRT); EC 2.4.2.7; in Cytoplasm
39. Water + Adenosine => Inosine + Ammonia; catalysed by Adenosine deaminase (ADA); EC 3.5.4.4; in Cytoplasm
40. Deoxyadenosine monophosphate + Water <=> Deoxyadenosine + Phosphoric acid; catalysed by Cytosolic purine 5'-nucleotidase (NT5C2); EC 3.1.3.5; in Cytoplasm
41. Deoxyadenosine + Phosphate <=> Deoxyribose 1-phosphate + Adenine; catalysed by Purine nucleoside phosphorylase (PNP); EC 2.4.2.1; in Cytoplasm
42. Deoxyadenosine + Water <=> Deoxyinosine + Ammonia; catalysed by Adenosine deaminase (ADA); EC 3.5.4.4; in Cytoplasm
43. Deoxyinosine + Phosphate <=> Deoxyribose 1-phosphate + Hypoxanthine; catalysed by Purine nucleoside phosphorylase (PNP); EC 2.4.2.1; in Cytoplasm
44. L-Aspartic acid + 5-amino-1-(5-phospho-D-ribosyl)imidazole-4-carboxylate + Adenosine triphosphate <=> SAICAR + Adenosine diphosphate + Phosphoric acid; catalysed by Multifunctional protein ADE2 (PAICS); in Cytoplasm
45. SAICAR <=> Fumaric acid + AICAR; catalysed by Adenylosuccinate lyase (ADSL); EC 4.3.2.2; in Cytoplasm
46. AICAR + 10-Formyltetrahydrofolate <=> Tetrahydrofolic acid + Phosphoribosyl formamidocarboxamide; catalysed by Bifunctional purine biosynthesis protein PURH (ATIC); in Cytoplasm
47. AICAR + Pyrophosphate <=> 5-Aminoimidazole-4-carboxamide + Phosphoribosyl pyrophosphate; catalysed by Adenine phosphoribosyltransferase (APRT); EC 2.4.2.7; in Cytoplasm
48. 5-amino-1-(5-phospho-D-ribosyl)imidazole-4-carboxylate <=> 5-Aminoimidazole ribonucleotide + Carbon dioxide; catalysed by Multifunctional protein ADE2 (PAICS); in Cytoplasm
49. Glycine + 5-Phosphoribosylamine + Adenosine triphosphate => Adenosine diphosphate + Phosphate + Glycineamideribotide; catalysed by Trifunctional purine biosynthetic protein adenosine-3 (GART); in Cytoplasm
50. 10-Formyltetrahydrofolate + Glycineamideribotide => 5'-Phosphoribosyl-N-formylglycinamide + Tetrahydrofolic acid; catalysed by Trifunctional purine biosynthetic protein adenosine-3 (GART); in Cytoplasm
51. Water + Adenosine diphosphate <=> Adenosine monophosphate + Phosphoric acid; catalysed by Ectonucleoside triphosphate diphosphohydrolase 5 (ENTPD5); in Endoplasmic Reticulum Membrane
52. Adenosine + Phosphate <=> Ribose 1-phosphate + Adenine; catalysed by Purine nucleoside phosphorylase (PNP); EC 2.4.2.1; in Cytoplasm
53. Water + Adenosine triphosphate + 5'-Phosphoribosyl-N-formylglycinamide + L-Glutamine => L-Glutamic acid + Adenosine diphosphate + Phosphoric acid + Phosphoribosylformylglycineamidine; catalysed by Phosphoribosylformylglycinamidine synthase (PFAS); EC 6.3.5.3; in Cytoplasm
54. 5-Phosphoribosylamine + L-Glutamic acid + Pyrophosphate <=> Water + Phosphoribosyl pyrophosphate + L-Glutamine; catalysed by Amidophosphoribosyltransferase (PPAT); EC 2.4.2.14; in Cytoplasm
55. Adenosine triphosphate + Phosphoribosylformylglycineamidine => Phosphate + Adenosine diphosphate + 5-Aminoimidazole ribonucleotide; catalysed by Trifunctional purine biosynthetic protein adenosine-3 (GART); in Cytosol
56. dGDP + Thioredoxin (TXN) + Water <=> Guanosine diphosphate + Thioredoxin (TXN); catalysed by Ribonucleoside-diphosphate reductase 1 (RRM1, RRM2); EC 1.17.4.1; in Cytosol
57. 2'-Deoxyguanosine 5'-monophosphate + Adenosine triphosphate <=> Adenosine diphosphate + dGDP; catalysed by Guanylate kinase (GUK1); EC 2.7.4.8; in Cytoplasm
58. Adenosine triphosphate + dGDP => dGTP + Adenosine diphosphate; catalysed by Nucleoside diphosphate kinase 6 (NME6); EC 2.7.4.6; in Cytoplasm
59. Deoxyguanosine + Phosphate <=> Deoxyribose 1-phosphate + Guanine; catalysed by Purine nucleoside phosphorylase (PNP); EC 2.4.2.1; in Cytoplasm
60. Water + Inosine triphosphate => IDP + Phosphate; catalysed by Ectonucleoside triphosphate diphosphohydrolase 8 (ENTPD8); EC 3.6.1.5; in Cytoplasm
61. IDP + Adenosine triphosphate <=> Inosine triphosphate + Adenosine diphosphate; catalysed by Nucleoside diphosphate kinase 6 (NME6); EC 2.7.4.6; in Cytoplasm
62. Water + Inosine triphosphate => Inosinic acid + Pyrophosphate; catalysed by Inosine triphosphate pyrophosphatase (ITPA); EC 3.6.1.19; in Cytoplasm
63. IDP + Water => Inosinic acid + Phosphate; catalysed by Ectonucleoside triphosphate diphosphohydrolase 8 (ENTPD8); EC 3.6.1.5; in Cytoplasm
64. 2'-Deoxyguanosine 5'-monophosphate + Water <=> Deoxyguanosine + Phosphate; catalysed by Cytosolic purine 5'-nucleotidase (NT5C2); EC 3.1.3.5; in Cytoplasm
65. Adenosine triphosphate + Deoxyguanosine <=> Adenosine diphosphate + 2'-Deoxyguanosine 5'-monophosphate; catalysed by Deoxyguanosine kinase (DGUOK); EC 2.7.1.113; in Mitochondrion

## Linked pathways
Pentose Phosphate Pathway (SMP0000031) via Phosphoribosyl pyrophosphate

## Proteins
ATPase family AAA domain-containing protein 1 (ATAD1, Q8NBU5); Xanthine dehydrogenase/oxidase (XDH, P47989); Bis(5'-nucleosyl)-tetraphosphatase [asymmetrical] (NUDT2, P50583); Ribonucleoside-diphosphate reductase large subunit (RRM1, P23921); Ribonucleoside-diphosphate reductase subunit M2 (RRM2, P31350); Nucleoside diphosphate kinase 6 (NME6, O75414); ADP-sugar pyrophosphatase (NUDT5, Q9UKK9); Phosphoribosylformylglycinamidine synthase (PFAS, O15067); Adenylosuccinate lyase (ADSL, P30566); Amidophosphoribosyltransferase (PPAT, Q06203); Trifunctional purine biosynthetic protein adenosine-3 (GART, P22102); GMP synthase [glutamine-hydrolyzing] (GMPS, P49915); cAMP and cAMP-inhibited cGMP 3',5'-cyclic phosphodiesterase 10A (PDE10A, Q9Y233); Ribose-phosphate pyrophosphokinase 3 (PRPS1L1, P21108); Adenylate kinase isoenzyme 1 (AK1, P00568); Adenylosuccinate synthetase isozyme 2 (ADSS2, P30520); Inosine-5'-monophosphate dehydrogenase 1 (IMPDH1, P20839); Bifunctional purine biosynthesis protein PURH (ATIC, P31939); Ectonucleoside triphosphate diphosphohydrolase 5 (ENTPD5, O75356); Thioredoxin (TXN, P10599); Multifunctional protein ADE2 (PAICS, P22234); cAMP-specific 3',5'-cyclic phosphodiesterase 4D (PDE4D, Q08499); Guanylate cyclase soluble subunit alpha-2 (GUCY1A2, P33402); Guanylate cyclase soluble subunit beta-1 (GUCY1B1, Q02153); Purine nucleoside phosphorylase (PNP, P00491); Cytosolic purine 5'-nucleotidase (NT5C2, P49902); Adenine phosphoribosyltransferase (APRT, P07741); Inosine triphosphate pyrophosphatase (ITPA, Q9BY32); Hypoxanthine-guanine phosphoribosyltransferase (HPRT1, P00492); Adenosine deaminase (ADA, P00813); Adenylate cyclase type 2 (ADCY2, Q08462); AMP deaminase 1 (AMPD1, P23109); Guanylate kinase (GUK1, Q16774); GMP reductase 1 (GMPR, P36959); Guanine deaminase (GDA, Q9Y2T3); Deoxyguanosine kinase, mitochondrial (DGUOK, Q16854); Ectonucleoside triphosphate diphosphohydrolase 8 (ENTPD8, Q5MY95)

## Metabolites
10-Formyltetrahydrofolate; 2'-Deoxyguanosine 5'-monophosphate; 5'-Phosphoribosyl-N-formylglycinamide; 5-Aminoimidazole ribonucleotide; 5-Aminoimidazole-4-carboxamide; 5-Phosphoribosylamine; 5-amino-1-(5-phospho-D-ribosyl)imidazole-4-carboxylate; AICAR; Adenine; Adenosine; Adenosine diphosphate; Adenosine diphosphate ribose; Adenosine monophosphate; Adenosine triphosphate; Adenylsuccinic acid; Ammonia; Carbon dioxide; D-Ribose 5-phosphate; Deoxyadenosine; Deoxyadenosine monophosphate; Deoxyadenosine triphosphate; Deoxyguanosine; Deoxyinosine; Deoxyribose 1-phosphate; Diguanosine tetraphosphate; Fumaric acid; Glycine; Glycineamideribotide; Guanine; Guanosine; Guanosine 2',3'-cyclic phosphate; Guanosine diphosphate; Guanosine monophosphate; Guanosine triphosphate; Hydrogen peroxide; Hypoxanthine; IDP; Inosine; Inosine triphosphate; Inosinic acid; L-Aspartic acid; L-Glutamic acid; L-Glutamine; NAD; NADH; NADP; NADPH; Oxygen; Phosphate; Phosphoribosyl formamidocarboxamide; Phosphoribosyl pyrophosphate; Phosphoribosylformylglycineamidine; Phosphoric acid; Pyrophosphate; Ribose 1-phosphate; SAICAR; Tetrahydrofolic acid; Uric acid; Water; Xanthine; Xanthosine; Xanthylic acid; cAMP; dADP; dGDP; dGTP

## References
PMID 12833398, PMID 1405483, PMID 3234432, PMID 10090474, PMID 15114530, PMID 25112391, PMID 16839792, PMID 30441833, PMID 22531138, PMID 7487923, PMID 15164053